Organism: Homo sapiens
Source: OmniPath curated transcription factor targets

Targets, with the resources that list them (30):
- CAPN10 (calpain 10): CollecTRI, DoRothEA, SIGNOR, TRRUST; PMID 17956589
- CASP2 (caspase 2): CollecTRI, DoRothEA, SIGNOR, TRRUST; PMID 17956589
- CASP3 (caspase 3): CollecTRI, DoRothEA, TRRUST; PMID 15930301, 19290488
- CASP7 (caspase 7): CollecTRI, DoRothEA, TRRUST; PMID 15930301
- CASP8 (caspase 8): ARACNe-GTEx, CollecTRI, DoRothEA, JASPAR, TRRUST; PMID 15930301
- CCND1 (cyclin D1): CollecTRI, DoRothEA, ExTRI, NTNU.Curated, TRRUST; PMID 15930301, 24042352
- CD36 (CD36 molecule (CD36 blood group)): CollecTRI, DoRothEA, TRRUST; PMID 16887969
- CD6 (CD6 molecule): ARACNe-GTEx, CollecTRI, DoRothEA, GEREDB, TRRUST; PMID 19446338
- CDKN1A (cyclin dependent kinase inhibitor 1A): CollecTRI, DoRothEA, ExTRI, NTNU.Curated, TRRUST; PMID 16135801, 18570183, 20599712
- CFLAR (CASP8 and FADD like apoptosis regulator): CollecTRI, DoRothEA, JASPAR, SIGNOR, TRRUST; PMID 17956589
- CLDN7 (claudin 7): CollecTRI, DoRothEA, TRRUST; PMID 19706291
- CLEC4G (C-type lectin domain family 4 member G): CollecTRI, DoRothEA, TRRUST; PMID 19111020
- DNASE1 (deoxyribonuclease 1): CollecTRI, DoRothEA, SIGNOR, TRRUST; PMID 17956589
- FADD (Fas associated via death domain): CollecTRI, DoRothEA, SIGNOR, TRRUST; PMID 17956589
- HES1 (hes family bHLH transcription factor 1): CollecTRI, DoRothEA, TRRUST; PMID 19800882
- HSPD1 (heat shock protein family D (Hsp60) member 1): CollecTRI, DoRothEA, SIGNOR, TRRUST; PMID 17956589
- ICAM3 (intercellular adhesion molecule 3): ARACNe-GTEx, CollecTRI, DoRothEA, TRRUST; PMID 22479382
- ING1 (inhibitor of growth family member 1): CollecTRI, DoRothEA, SIGNOR, TRRUST; PMID 17956589
- ING4 (inhibitor of growth family member 4): CollecTRI, DoRothEA, SIGNOR, TRRUST; PMID 17956589
- JAG1 (jagged canonical Notch ligand 1): CollecTRI, DoRothEA, ExTRI, NTNU.Curated, TRRUST; PMID 21637926
- MMP9 (matrix metallopeptidase 9): ARACNe-GTEx, CollecTRI, DoRothEA, TRRUST; PMID 21128246
- MYC (MYC proto-oncogene, bHLH transcription factor): CollecTRI, DoRothEA, GEREDB, NTNU.Curated, TRRUST; PMID 20442291, 24447505
- PEA15 (proliferation and apoptosis adaptor protein 15): CollecTRI, DoRothEA, SIGNOR, TRRUST; PMID 17956589
- RUNX1 (RUNX family transcription factor 1): ARACNe-GTEx, CollecTRI, DoRothEA, ExTRI, HOCOMOCO, JASPAR, NTNU.Curated, ReMap, TFactS, TRRUST; PMID 15688019, 17488194, 19403666
- TCF4 (transcription factor 4): CollecTRI, DoRothEA, ReMap, TRRUST; PMID 24447505
- TIAL1 (TIA1 cytotoxic granule associated RNA binding protein like 1): CollecTRI, DoRothEA, SIGNOR, TRRUST; PMID 17956589
- TIMP1 (TIMP metallopeptidase inhibitor 1): CollecTRI, DoRothEA, ExTRI, NTNU.Curated, TRRUST; PMID 21128246
- TRAF6 (TNF receptor associated factor 6): CollecTRI, DoRothEA, SIGNOR, TRRUST; PMID 17956589
- TXN2 (thioredoxin 2): CollecTRI, DoRothEA, SIGNOR, TRRUST; PMID 17956589
- WNT4 (Wnt family member 4): CollecTRI, DoRothEA, TRRUST; PMID 22171134

Transcription factor: RUNX3 (RUNX family transcription factor 3)
